Organism: Homo sapiens

Regulation collected from pathway and interaction resources:
- GCM1 (Chorion-specific transcription factor GCMa) induces transcription of [this gene product] [ExTRI, TRRUST, DoRothEA confidence D; PMID 12397062, 16166624, 16528103, 19692500, 23867755, 24478419]
- GATA2 (Endothelial transcription factor GATA-2) induces transcription of [this gene product] [TRRUST, DoRothEA confidence D; PMID 15888734]
- GATA3 (Trans-acting T-cell-specific transcription factor GATA-3) induces transcription of [this gene product] [TRRUST, DoRothEA confidence D; PMID 15888734]
- HDAC5 (Histone deacetylase 5) represses transcription of [this gene product] [GOA; PMID 23867755]
- SP1 (Transcription factor Sp1) induces transcription of [this gene product] [ExTRI, TRRUST, DoRothEA confidence D; PMID 15888734]
- Transcription factors without a cited paper, each regulates transcription of [this gene product]: POU2F1 [ARACNe-GTEx, JASPAR, RegNetwork, TRED, DoRothEA confidence B]

Intercellular roles and location: cell surface, extracellular, intracellular, plasma membrane, plasma membrane transmembrane, transmembrane, transmembrane predicted

Target: ERVW-1
Identifier: Q9UQF0
Protein name: Syncytin-1